SynGO synapse annotation of Ube3a
GO-CAM causal activity model. Organism: Mus musculus.
Rationale: Figure 6: Pre-embedding immunogold labeling for UBE3A in the adult mouse forebrain. Labeling for UBE3A is observed in nucleus, endomembranes of the Golgi, presynapse, postsynapse, dendrites, glial membranes, mitochondria. Figure 7: Quantitation of UBE3A immunogold labeling density over different types of profiles in the adult (A) and juvenile (P7, B) mice. The analysis was performed on large EM photomontages of neuropil (each approx. 10x10microM, 15 fields per mouse, three mice per age group). The majority of UBE3A is localized in neuclei and presynapses, localization to postsynapse was approx 4 times less frequent. Figure 8: Pre-embedding immunogold labeling for UBE3A in cerebral cortex at P7. Similar to Figure 6, ubiquitous labeling with some examples of presynaptic localization. Disease relevance in Figure 9: UBE3A staining in the primary visual cortex of adult AS model mice. Figure 9 M,N: Pre-embedding immunogold labeling for UBE3A in cerebral cortex (primary visual cortex, layers I and II). Only very rare silver/gold particles are located over neuronal nuclei (circles in M). In the neuropil, labeling can be seen in presynaptic terminals (inset in N). Conclusion from the authors: UBE3A deficiency is associated with defects in synaptic plasticity, so its synaptic localization is of particular interest. We found UBE3A in the cytoplasm of dendritic spines at levels equivalent to the level found in dendritic shafts. Labeling was rarely directly over postsynaptic densities (PSDs), consistent with findings from biochemical fractionation studies (Gustin et al., 2010) and with the negative findings of several proteomic studies (Cheng et al., 2006; Collins et al., 2006; Bayes et al., 2012) and thus is unlikely to reflect an inaccessibility of PSDs to UBE3A antibodies. Despite a relatively low concentration in PSDs, UBE3A may nevertheless participate locally in postsynaptic regulation, perhaps by regulating the turnover of SAP97 and other synaptic proteins within the cytoplasm of dendritic spines (Matsumoto et al., 2006; Li et al., 2014). ..... Within axon terminals, UBE3A was specifically associated with synaptic vesicles.. Experimental description: To identify UBE3A, we used a mouse monoclonal antibody (3E5; Sigma-Aldrich, St. Louis, MO; catalog No. SAB1404508, RRID:AB_10740376) raised against a peptide corresponding to amino acids (aa) 315-415 (isoforms 1 and 3) or aa 336-436 (isoform 2) of mouse UBE3A. To verify antibody specificity, we performed immunocytochemistry on brain sections from AS model and UBE3A KO adult mice, run with sections from the littermate WT mice (Fig. 1). We observed robust staining in WT mice (Fig. 1A,B), whose overall pattern of immunostaining was consistent with previous observations (Judson et al., 2014). Staining in AS model mice (Fig. 1C,D) was greatly reduced but not completely absent. In contrast, we observed only an extremely weak "background" pattern of UBE3A labeling in KO mice (Fig. 1E,F), which was unrelated to staining patterns observed in WT brain sections. We conclude from these results that the antibody used here reacts specifically with UBE3A protein.
Gene products: Ube3a

Annotated activities:
1. activity of Ube3a [electron microscopy, immunodetection assay: PMID 27339004]
   occurs in: postsynaptic cytosol (part of forebrain) [PMID 27339004]